(GalN)1 (Glc)1 (Rib-ol)1 (P)1
KEGG glycan G08107

[Properties]
* Mass: 555.4
* Composition: (GalN)1 (Glc)1 (Rib-ol)1 (P)1

[Cross-references]
* CCSD
* GlyTouCan: G78335SY
* JCGGDB: JCGG-STR013723
